Mapk13 (mitogen-activated protein kinase 13)
Mus musculus, PhosphoSitePlus regulatory sites

Protein type: EC 2.7.11.24; KINASE; Kinase, protein; Protein kinase, CMGC; Protein kinase, Ser/Thr (non-receptor)
UniProt: Q9Z1B7

Modified sites with a known effect (2):
- T180 phosphorylation: RHTDTEMtGYVVTRW | domain Pkinase | function: enzymatic activity, induced | PMID 10066767; 9374491
- Y182 phosphorylation: TDTEMTGyVVTRWYR | domain Pkinase | function: enzymatic activity, induced | PMID 10066767; 9374491
